Oosp3 (MGI:MGI:2684943)
GO-CAM causal activity model. Organism: Mus musculus.

Annotated activities:
- Oosp3 acts causally upstream of or within in utero embryonic development (happens during compacted morula) [genetic interaction: PMID 32231122]
- Oosp3 acts causally upstream of or within blastocyst development [genetic interaction: PMID 32231122]
- Oosp3 has no recorded molecular function [no data found: GO_REF:0000015]
Other statements:
- Oosp3 has no recorded location [no data found: GO_REF:0000015]